MNXR171463: reaction in the MetaNetX namespace

Reaction: N(6),N(6),N(6)-trimethyl-L-lysyl(27)-[histone H3] (MNXM1091097) + 2-oxoglutarate (MNXM1368744) + O2 (MNXM735438) = N(6),N(6)-dimethyl-L-lysyl(27)-[histone H3] (MNXM1091101) + formaldehyde (MNXM1364673) + CO2 (MNXM13) + succinate (MNXM25)
Not balanced or not checked.
Compounds:
- N(6),N(6),N(6)-trimethyl-L-lysyl(27)-[histone H3] (MNXM1091097; rheaG:15535)
- 2-oxoglutarate (MNXM1368744; chebi:16810), C5H4O5, charge -2, SMILES O=C([O-])CCC(=O)C(=O)[O-]
- O2 (MNXM735438; chebi:15379), O2, charge 0, SMILES O=O
- N(6),N(6)-dimethyl-L-lysyl(27)-[histone H3] (MNXM1091101; rheaG:15539)
- formaldehyde (MNXM1364673; chebi:16842), CH2O, charge 0, SMILES [H]C([H])=O
- CO2 (MNXM13; chebi:16526), CO2, charge 0, SMILES O=C=O
- succinate (MNXM25; chebi:30031), C4H4O4, charge -2, SMILES O=C([O-])CCC(=O)[O-]

The same reaction in each source database:
- Rhea 60228: N(6),N(6),N(6)-trimethyl-L-lysyl(27)-[histone H3] + 2-oxoglutarate + O2 = N(6),N(6)-dimethyl-L-lysyl(27)-[histone H3] + formaldehyde + succinate + CO2
